One subsystem of OptFlux repository model iMA871, a genome-scale metabolic model of an organism that the file does not name: 10 reactions.

1. 1030
   Ethanol_C2H6O [extracellular] <=> Ethanol_C2H6O [cytoplasm]

2. 1031
   Methanol_CH4O [extracellular] <=> Methanol_CH4O [cytoplasm]

3. 1032
   Acetate_C2H4O2 [extracellular] <=> Acetate_C2H4O2 [cytoplasm]

4. 1033
   Formate_CH2O2 [extracellular] <=> Formate_CH2O2 [cytoplasm]

5. 1034
   D-Lactate [extracellular] <=> D-Lactate [cytoplasm]

6. 1035
   L-Lactate [extracellular] <=> L-Lactate [cytoplasm]

7. 1028
   Oxygen_O2 [extracellular] => Oxygen_O2 [cytoplasm]

8. 1029
   Hydrogen peroxide_H2O2 [extracellular] <=> Hydrogen peroxide_H2O2 [cytoplasm]

9. 1026
   CO2_CO2 [extracellular] <=> CO2_CO2 [cytoplasm]

10. 1027
   H2O_H2O [extracellular] <=> H2O_H2O [cytoplasm]

Subsystem: Non-carrier-mediated transport across the cytoplasmastic membrane